RP 60180
organism not stated, Comparative Toxicogenomics Database, MeSH C098221

Interactions in context:
- RP 60180 binds to and results in increased activity of OPRK1 protein (PMID 9197945)
